# tesB, acyl-CoA thioesterase 2 (Escherichia coli K-12)

Lipid-related gene in the LIPID MAPS Proteome Database (LMP007644). Gene ID 945074. UniProt P0AGG2.

Synonyms: ECK0446; JW0442
Function: Can hydrolyze a broad range of acyl-CoA thioesters. Its physiological function is not known.
Similarity: Belongs to the C/M/P thioester hydrolase family. {ECO:0000305}.
Subunit: Homotetramer.
KEGG pathways: Biosynthesis of unsaturated fatty acids
BioCyc pathways: acyl-CoA hydrolysis
GO function: acyl-CoA hydrolase activity (IDA)
GO process: acyl-CoA metabolic process (IEA); fatty acid catabolic process (IMP)
Domains: Acyl-CoA thioesterase; Acyl_CoA_thio_II_dom; HotDog domain